Pathway figure: Toyocamycin and sangivamycin are produced by a cluster of genes in S
Paper: ROSETTA STONE FOR DECIPHERING DEAZAPURINE BIOSYNTHESIS: PATHWAY FOR PYRROLOPYRIMIDINE NUCLEOSIDES TOYOCAMYCIN AND SANGIVAMYCIN. Reid McCarty, et al. Chem Biol. ;15(8):790-798. PMC2603307, F3

Caption: Toyocamycin and sangivamycin are produced by a cluster of genes in S. rimosus. Organization of gene cluster (a) and putative biosynthetic pathway for production of sangivamycin and toyocamycin (b). Radiotracer experiments () have shown that, during the conversion of purines to toyocamycin, carbon 2 (orange) is retained and carbon 8 (green) is lost and that the pyrrole carbons in toyocamycin (red) are derived from the ribose on the nucleoside precursor (.) Predicted functions of gene products are based on hits in PSI-BLAST analysis. The putative functions of the proteins are as follows: toyA, LuxR transcriptional regulator; toyB, 6-pyruvoyltetrahydropterin synthase; toyC, radical SAM family protein; toyE, GMP reductase; toyF, adenylosuccinate lyase; toyG, adenylosuccinate synthetase; toyH, phosphoribosylpyrophosphate transferase; toyI, phosphatase; toyK, QueC related protein. Functions of ToyD (GTP cyclohydrolase I) and ToyJKL (toyocamycin nitrile hydratase) were demonstrated biochemically in this study.
